Pathway: protoporphyrin-IX biosynthesis
Organism: Debaryomyces hansenii (strain ATCC 36239 / CBS 767 / BCRC 21394 / JCM 1990 / NBRC 0083 / IGC 2968) (Yeast) (Torulaspora hansenii)

Class: Porphyrin-containing compound metabolism

Sub-pathway: 5-aminolevulinate from glycine
Step 1 of 1: 5-aminolevulinate synthase, mitochondrial, gene HEM1 (DEHA2B05478g), UniProt Q6BX71, EC 2.3.1.37
  succinyl-CoA + glycine + H(+) = 5-aminolevulinate + CO2 + CoA [RHEA:12921]
  Cofactors: pyridoxal 5'-phosphate
  Location: Mitochondrion matrix
  Evidence for the pathway: by similarity

Sub-pathway: coproporphyrinogen-III from 5-aminolevulinate
Step 2 of 4: Porphobilinogen deaminase, gene HEM3 (DEHA2F08888g), UniProt Q6BM23, EC 2.5.1.61
  4 porphobilinogen + H2O = hydroxymethylbilane + 4 NH4(+) [RHEA:13185]
  Cofactors: dipyrromethane
  Function: Tetrapolymerization of the monopyrrole PBG into the hydroxymethylbilane pre-uroporphyrinogen in several discrete steps.
